Proteins that act on one lipid class (a kind of 1,2-diacylglycero-3-phosphate), from SwissLipids.
SMILES: [O-]P([O-])(=O)OC[C@@H](COC([*])=O)OC([*])=O

Proteins acting on it or on its members in Saccharomyces cerevisiae (strain ATCC 204508 / S288c) (Baker's yeast): PAH1 (Phosphatidic acid phosphohydrolase 1), CDS1 (Phosphatidate cytidylyltransferase), DPP1 (Diacylglycerol pyrophosphate phosphatase 1), LPP1 (Lipid phosphate phosphatase 1), SPO14 (Phospholipase D1), ALE1 (Lysophospholipid acyltransferase), TAM41 (Phosphatidate cytidylyltransferase, mitochondrial), FMP30 (N-acyl-phosphatidylethanolamine-hydrolyzing phospholipase D, mitochondrial), MDM35 (Mitochondrial distribution and morphology protein 35)
Proteins acting on it or on its members in Homo sapiens (Human): AGPAT2 (1-acyl-sn-glycerol-3-phosphate acyltransferase beta), MBOAT2 (Membrane-bound glycerophospholipid O-acyltransferase 2), CDS1 (Phosphatidate cytidylyltransferase 1), AGK (Acylglycerol kinase, mitochondrial), NAPEPLD (N-acyl-phosphatidylethanolamine-hydrolyzing phospholipase D), PITPNC1 (Cytoplasmic phosphatidylinositol transfer protein 1), TRIAP1 (TP53-regulated inhibitor of apoptosis 1)
Proteins acting on it or on its members in Mus musculus (Mouse): Lpin1 (Phosphatidate phosphatase LPIN1), Lpin2 (Phosphatidate phosphatase LPIN2), Lpin3 (Phosphatidate phosphatase LPIN3), Napepld (N-acyl-phosphatidylethanolamine-hydrolyzing phospholipase D)
Proteins acting on it or on its members in Rattus norvegicus (Rat): Plpp1 (Phospholipid phosphatase 1), Napepld (N-acyl-phosphatidylethanolamine-hydrolyzing phospholipase D), Tamm41 (Phosphatidate cytidylyltransferase, mitochondrial)
Proteins acting on it or on its members in Mycobacterium tuberculosis (strain ATCC 25618 / H37Rv): dagK (Diacylglycerol kinase)
Proteins acting on it or on its members in Drosophila melanogaster (Fruit fly): rdgB (Protein retinal degeneration B)

Name of this entry: 1,2-diacyl-sn-glycero-3-phosphate.